H2BC10 (Homo sapiens): relations recorded in Comparative Toxicogenomics Database
Pathway Commons computed the links between genes from records about chemicals. Many just mean that two genes share a chemical or a treatment in the cited papers.

H2BC10 has its expression controlled by PPARA [PMID 19710929].
H2BC10 is affected by (-)-demecolcine [PMID 23649840]; 1-Hydroxypyrene [PMID 21854004]; 17beta-estradiol [PMID 17404688, 22574217]; 2,3,7,8-tetrachlorodibenzodioxine [PMID 17101203]; Copper [PMID 20971185]; Vincristine [PMID 23649840]; aflatoxin B1 [PMID 20106945, 27153756]; benzo[a]pyrene [PMID 20106945, 27901495]; benzo[a]pyrene diol epoxide I [PMID 20382639]; bisphenol A [PMID 29275510]; copper(II) sulfate [PMID 19549813]; coumestrol [PMID 19167446]; crocidolite asbestos [PMID 25351596]; cyclosporin A [PMID 27989131]; disodium selenite [PMID 18175754]; doxorubicin [PMID 30031762]; formaldehyde [PMID 23649840]; methyl methanesulfonate [PMID 23649840]; methylisothiazolinone [PMID 31629900]; naphthoquinone [PMID 23811387]; phenethyl isothiocyanate [PMID 26678675]; pirinixic acid [PMID 19710929]; progesterone [PMID 17404688]; silicon dioxide [PMID 23806026, 25351596]; sodium arsenite [PMID 24516582].
H2BC10 is affected by valproic acid [PMID 28001369].